nilotinib
Type: synthetic organic, approved drug

Targets:
1. ABL proto-oncogene 1, non-receptor tyrosine kinase [ABL1] (inhibitor, inhibition; pIC50 7.8; human; PMID 15930265)
2. discoidin domain receptor tyrosine kinase 1 [DDR1] (inhibitor, inhibition; pIC50 7.4; human; PMID 23899692)
3. discoidin domain receptor tyrosine kinase 2 [DDR2] (inhibitor, inhibition; pIC50 9.3; human; PMID 23899692)